Thiocholine
Homo sapiens, Comparative Toxicogenomics Database, MeSH D013860

Interactions in context:
- BCHE protein results in increased chemical synthesis of Thiocholine (PMID 19699221)
- [BCHE protein results in increased metabolism of Butyrylthiocholine] which results in increased chemical synthesis of Thiocholine (PMID 19699221)
